Reaction: urea (MNXM117) + 5-mercaptovalerate (MNXM151406) = 5-Thioguanidinovaleric acid (MNXM166576) + H2O (WATER)
Not balanced or not checked.
Compounds:
- urea (MNXM117; chebi:16199), CH4N2O, charge 0, SMILES [H]N([H])C(=O)N([H])[H]
- 5-mercaptovalerate (MNXM151406; metacycM:CPD-16590), C5H9O2S, charge -1, SMILES O=C([O-])CCCCS
- 5-Thioguanidinovaleric acid (MNXM166576; sabiorkM:23372)
- H2O (WATER; mnx:WATER), H2O, charge 0, SMILES [H]O[H]

The same reaction in each source database:
- SABIO-RK: H2O + 5-Thioguanidinovaleric acid = Urea + 5-Sulfanylpentanoic acid

Names: arginase
EC numbers: 3.5.3.1 (arginase)
Source identifiers: SABIO-RK 9558
MetaNetX MNXR133797
